glycerol degradation I in Escherichia coli DH1
Subsystem of iEcDH1_1363, a genome-scale metabolic model of Escherichia coli DH1. It holds 1 reaction.
The model file names no subsystems; reactions are grouped by the subsystem or pathway that their identifiers have in BiGG, VMH, KEGG or MetaCyc, so a group may be only a fragment of its pathway.

Boundary reactions, extracellular space, leaves the system: Glycerol.